cAMP-dependent protein kinase
Organism: Saccharomyces cerevisiae S288C
Source: CYC2008 curated catalogue

Subunits:
1. BCY1
2. TPK1
3. TPK2
4. TPK3

Method: Biochemical Activity
References: PMID 3036373